Kinetic measurements of one enzymatic reaction
Arthrobacter nicotinovorans: aldehyde dehydrogenase (NADP+) (EC 1.2.1.4).
  - forward direction; rate law Ordered Bi Bi; recombinant; pH 8.4, 28 °C; concentration(NADP+) 0.0001 M, kcat 1.35 ± 0.09 s^-1, concentration(unknown compound) 0.005 mg/ml, Km(Glyceraldehyde) 0.00065 ± 0.00042 M, kcat/Km(Glyceraldehyde) 2000 M^-1 s^-1, concentration(Glyceraldehyde) 2e-07 to 0.02 M
Escherichia coli: aminobutyraldehyde dehydrogenase (EC 1.2.1.19), patD (P77674). Source: Crystal structure and kinetics identify Escherichia coli YdcW gene product as a medium-chain aldehyde dehydrogenase (PMID 15381418).
  - forward direction; recombinant; pH 7.7, 22 °C; concentration(unknown compound) 5e-07 to 1e-06 M, Vmax 0.02833 ± 0.001667 s^-1, Km(Glyceraldehyde) 0.011 ± 0.0024 M, concentration(Glyceraldehyde) 0 to 0.1 M, concentration(NADP+) 0.0005 M, Vmax/Km(Glyceraldehyde) 2.5 M^-1 s^-1
Homo sapiens: aldehyde dehydrogenase [NAD(P)+] (EC 1.2.1.5).
  - forward direction; rate law Michaelis-Menten; recombinant; pH 8, 25 °C; concentration(Glyceraldehyde) 0 to 0.1 M, concentration(NADP+) 0.0025 M, Vmax 1.45e-06 ± 2.9e-07 mol s^-1 g^-1, Km(Glyceraldehyde) 0.0105 ± 0.003769 M
Thermoplasma acidophilum: aldehyde dehydrogenase (NADP+) (EC 1.2.1.4).
  - forward direction; rate law Michaelis-Menten; pH 8, 50 °C; concentration(Glyceraldehyde) 0 to 0.003 M, Km(Glyceraldehyde) 0.00033 M, concentration(NADP+) 0.00013 M, Vmax 5e-06 mol s^-1 g^-1
  - forward direction; rate law Michaelis-Menten; pH 8, 50 °C; Vmax 5e-06 mol s^-1 g^-1, Km(NADP+) 1.7e-05 M, concentration(Glyceraldehyde) 0.005 M, concentration(NADP+) 0 to 0.00015 M

Reaction: H2O + NADP+ + Glyceraldehyde <-> H+ + NADPH + Glycerate (SABIO-RK)
MetaNetX Reaction: MNXR133375